Transcription factor: Mnt (max binding protein)
Species: Mus musculus
Database: TRRUST v2
Content: regulatory links found by sentence-based text mining and checked by hand

Repressed targets (2):
- Ccnd2 (cyclin D2): PMID 16103876
- Cdk4 (cyclin dependent kinase 4): PMID 12970171
